Possible Homo sapiens genes, matched automatically to the figure's text: PTEN, MMP13, ADAMTS5, KLF10

Caption: Principal molecular mechanisms involved in the MAPK, NF-κB, and PI3K/Akt signaling pathways activated by oxidative stress in OA. Abbreviations: PI3K/Akt, phosphatidylinositol-3-kinase/protein kinase B; MAPKs, mitogen-activated protein kinases; NF-κB, nuclear factor kappa B; ERK1/2, extracellular signal regulated kinases 1 and 2; JNK, c-Jun N-terminal kinase; MEK1/2, MAPK kinases; ADAMTS5, disintegrin and metalloproteinase with thrombospondin motifs 5; MMP, metalloproteinase; HIF2α, hypoxia-inducible factor 2 alpha; iNOS, inducible nitric oxide synthase; KLF-10, Krüppel-like factor 10; COX, cyclooxygenase; ECM, extracellular matrix. (−) Downregulated. (+) Upregulated. Image created by BioRender (https://app.biorender.com, accessed on 30 June 2025)
Paper: Oxidative Stress, MicroRNAs, and Long Non-Coding RNAs in Osteoarthritis Pathogenesis: Cross-Talk and Molecular Mechanisms Involved. Teresa Iantomasi, et al. Int J Mol Sci. 2025 Jul;26(13). PMC12250001, F2
Pathway figure: Principal molecular mechanisms involved in the MAPK, NFKB, and PI3K/Akt signaling pathways activated by oxidative stress in OA
